TAB1
Organism: Homo sapiens

Complexes listed under this subunit:
TAB1 x4 [PDB; PDB:8gw3]
OGA x2, TAB1 x2 [PDB; PDB:5vvu]